Biosynthesis of Negamycin in Kitasatospora purpeofusca voucher ATCC 21470

Organism: Kitasatospora purpeofusca voucher ATCC 21470 (NCBI taxon 67352)
Biosynthetic class: other (Pseudodipeptide)
Locus: PQ860822.1. Evidence linking the locus to the compound: Knock-out studies [doi:10.1038/s41589-025-01898-0]; Enzymatic assays [doi:10.1038/s41589-025-01898-0]
Annotation: completeness unknown, quality questionable.

Compounds
- Negamycin: C9H20N4O4, 248.1485 Da; SMILES CN(CC(=O)O)NC(=O)C[C@@H](C[C@H](CN)O)N; bioactivity: Antibiotic (antibacterial) (tested, not observed); structure evidence: Mass spectrometry [doi:10.7164/antibiotics.23.170]

References: doi:10.1038/s41589-025-01898-0, doi:10.7164/antibiotics.23.170